Curated chemical-gene interactions, Comparative Toxicogenomics Database
Organism: Homo sapiens

The compound results in increased expression of mRNA:
- ACTA2, FN1, S100A4, SNAI1, SNAI2, TGFB1, TGFBR1, TGFBR2, TWIST1, VIM (PMID 28331066)
- APP (PMID 35378374)

The compound results in increased expression of protein:
- ACTA2, FN1 (PMID 28331066)
- DDIT3, HSPA5 (PMID 36907275)
- MKI67, TP53 (PMID 19919587)
- REN (PMID 6349867)

The compound results in decreased expression of protein:
- BCL2, LEP, LEPR (PMID 36907275)
- AGT (PMID 6349867)
- CDH1 (PMID 28331066)
- SLC9A6 (PMID 35378374)

The compound results in increased activity of protein:
- CASP3, CASP6, CASP9 (PMID 19001360)

The compound results in decreased expression of mRNA:
- CDH1 (PMID 28331066)
- CYP3A4 (PMID 18845661)

The compound results in increased secretion of protein:
- IL1B (PMID 37515540)
- TGFB1 (PMID 28331066)

The compound affects the localization of protein:
- BAX (PMID 19001360)

The compound results in increased cleavage of protein:
- CASP3 (PMID 36907275)

Interactions in context:
- 2-(5-benzo(1,3)dioxol-5-yl-2-tert-butyl-3H-imidazol-4-yl)-6-methylpyridine hydrochloride inhibits the reaction [the compound results in increased expression of ACTA2 protein] (PMID 28331066)
- APOE results in decreased susceptibility to the compound (PMID 9778666)
- the compound results in decreased expression of and results in increased cleavage of APP protein (PMID 35378374)
- Monensin inhibits the reaction [the compound results in decreased expression of and results in increased cleavage of APP protein] (PMID 35378374)
- the compound results in increased expression of and affects the localization of BACE1 protein (PMID 35378374)
- Monensin inhibits the reaction [the compound results in increased expression of and affects the localization of BACE1 protein] (PMID 35378374)
- LEP protein promotes the reaction [lipoxin A4 methyl ester inhibits the reaction [the compound results in decreased expression of BCL2 protein]] (PMID 36907275)
- lipoxin A4 methyl ester inhibits the reaction [the compound results in decreased expression of BCL2 protein] (PMID 36907275)
- LEP protein promotes the reaction [lipoxin A4 methyl ester inhibits the reaction [the compound results in increased cleavage of CASP3 protein]] (PMID 36907275)
- lipoxin A4 methyl ester inhibits the reaction [the compound results in increased cleavage of CASP3 protein] (PMID 36907275)
- 2-(5-benzo(1,3)dioxol-5-yl-2-tert-butyl-3H-imidazol-4-yl)-6-methylpyridine hydrochloride inhibits the reaction [the compound results in decreased expression of CDH1 protein] (PMID 28331066)
- the compound inhibits the reaction [Scopolamine Derivatives binds to CHRM1 protein] (PMID 12456425)
- the compound inhibits the reaction [Scopolamine Derivatives binds to CHRM2 protein] (PMID 12456425)
- the compound inhibits the reaction [Scopolamine Derivatives binds to CHRM3 protein] (PMID 12456425)
- the compound results in decreased expression of and results in decreased activity of CYP3A4 protein (PMID 18845661)
- LEP protein promotes the reaction [lipoxin A4 methyl ester inhibits the reaction [the compound results in increased expression of DDIT3 protein]] (PMID 36907275)
- lipoxin A4 methyl ester inhibits the reaction [the compound results in increased expression of DDIT3 protein] (PMID 36907275)
- LEP protein promotes the reaction [lipoxin A4 methyl ester inhibits the reaction [the compound results in increased expression of HSPA5 protein]] (PMID 36907275)
- lipoxin A4 methyl ester inhibits the reaction [the compound results in increased expression of HSPA5 protein] (PMID 36907275)
- the compound inhibits the reaction [Lipopolysaccharides results in increased expression of IL6 protein] (PMID 15720977)
- the compound inhibits the reaction [Lipopolysaccharides binds to LBP protein] (PMID 19540866)
- lipoxin A4 methyl ester inhibits the reaction [the compound results in decreased expression of LEP protein] (PMID 36907275)
- lipoxin A4 methyl ester inhibits the reaction [the compound results in decreased expression of LEPR protein] (PMID 36907275)
- the compound inhibits the reaction [SLC6A3 protein results in increased uptake of Dopamine] (PMID 31009648)
- the compound inhibits the reaction [Lipopolysaccharides results in increased expression of TNF protein] (PMID 15720977)

Effects on cell and tissue processes:
- the compound results in increased activation of cysteine-type endopeptidase activity involved in apoptotic process, in Cerebral Cortex, Neural Stem Cells, Cells, Cultured (PMID 25841707)
- the compound results in increased activation of cysteine-type endopeptidase activity involved in apoptotic process, in Embryo, Mammalian, Neural Stem Cells, Cell Line (PMID 25841707)
- the compound results in increased apoptotic DNA fragmentation, in Hep G2 Cells (PMID 19001360)
- the compound results in increased apoptotic process, in Sympathetic Nervous System, Cell Line, Tumor (PMID 20659914)
- the compound results in increased apoptotic process, in Lymphocytes (PMID 20659914)
- the compound results in increased apoptotic process, in Hep G2 Cells (PMID 19001360)
- the compound results in increased apoptotic process, in Brain, Cell Line, Tumor (PMID 37515540)
- the compound results in increased cell death, in Jurkat Cells (PMID 20659914)
- bisindolylmaleimide I inhibits the reaction [the compound results in decreased cell population proliferation], in Aorta, Muscle, Smooth, Vascular, Cells, Cultured (PMID 15502039)
- the compound results in decreased cell population proliferation, in Aorta, Muscle, Smooth, Vascular, Cells, Cultured (PMID 15502039)
- the compound results in decreased cell population proliferation, in Brain, Cell Line, Tumor (PMID 37515540)
- the compound inhibits the reaction [N-Methylaspartate affects cellular calcium ion homeostasis], in Neurons (PMID 33713149)
- the compound results in decreased cellular metabolic process, in Brain, Cell Line, Tumor (PMID 37515540)
- [Ribavirin affects hydrocarbon metabolic process] which results in decreased abundance of the compound, in Lung, Cell Line, Tumor (PMID 36529159)
- the compound affects lysosomal transport, in Brain, Cell Line, Tumor (PMID 37515540)
- [the compound affects lysosomal transport] which results in decreased transport of Neutral Red, in Brain, Cell Line, Tumor (PMID 37515540)
- the compound results in decreased membrane lipid catabolic process (PMID 16116012)
- the compound inhibits the reaction [N-Methylaspartate promotes the reaction [[BDNF protein co-treated with GDNF protein co-treated with Cyclic AMP co-treated with TGFB3 protein co-treated with Ascorbic Acid] results in increased neuronal action potential]], in Neural Stem Cells (PMID 33713149)
- the compound inhibits the reaction [N-Formylmethionine Leucyl-Phenylalanine results in increased neutrophil activation], in Neutrophils (PMID 12198030)
- the compound inhibits the reaction [Tetradecanoylphorbol Acetate results in increased neutrophil activation], in Neutrophils (PMID 12198030)
- the compound inhibits the reaction [Zymosan results in increased neutrophil activation], in Neutrophils (PMID 12198030)
- [the compound results in decreased expression of SLC9A6 protein] which results in increased pH reduction, in Neurons, Cell Line, Tumor, Endosomes (PMID 35378374)
- the compound results in increased pH reduction, in Neurons, Cell Line, Tumor, Endosomes (PMID 35378374)
- Monensin inhibits the reaction [the compound results in increased pH reduction], in Neurons, Cell Line, Tumor, Endosomes (PMID 35378374)
- the compound results in increased positive regulation of apoptotic process, in Brain, Cell Line, Tumor (PMID 36907275)
- LEP promotes the reaction [lipoxin A4 methyl ester inhibits the reaction [the compound results in increased positive regulation of apoptotic process]], in Brain, Cell Line, Tumor (PMID 36907275)
- lipoxin A4 methyl ester inhibits the reaction [the compound results in increased positive regulation of apoptotic process], in Brain, Cell Line, Tumor (PMID 36907275)
- the compound results in increased positive regulation of epithelial to mesenchymal transition, in Urothelium, Cell Line (PMID 28331066)
- Droperidol inhibits the reaction [the compound results in increased regulation of blood pressure], in Cardiovascular System (PMID 6829922)
- esmolol inhibits the reaction [the compound results in increased regulation of blood pressure], in Cardiovascular System (PMID 7717488)
- the compound results in decreased regulation of blood pressure, in Cardiovascular System (PMID 19468643)
- the compound results in increased regulation of blood pressure, in Cardiovascular System (PMID 15114201, 16052107, 3160264)
- Midazolam inhibits the reaction [the compound results in increased regulation of blood pressure], in Cardiovascular System (PMID 7717488)
- Tubocurarine inhibits the reaction [the compound results in increased regulation of blood pressure], in Cardiovascular System (PMID 686328)
- the compound results in decreased regulation of cell size, in Hep G2 Cells (PMID 19001360)
- [the compound co-treated with Propofol] results in increased regulation of heart rate, in Heart (PMID 12393110)
- the compound results in decreased regulation of heart rate, in Cardiovascular System (PMID 19468643)
- the compound results in increased regulation of heart rate, in Heart (PMID 16052107, 3160264, 6829922)
- the compound affects regulation of mitochondrial membrane potential, in Hep G2 Cells (PMID 19001360)
- the compound results in decreased response to oxidative stress (PMID 16116012)
- the compound results in increased vasoconstriction, in Lung, Blood Vessels (PMID 526869)
- the compound results in decreased wound healing, spreading of cells, in Brain, Cell Line, Tumor (PMID 37515540)

Compound: Ketamine (MeSH D007649)
